Relations of Homo sapiens AOC1 in Comparative Toxicogenomics Database, through Pathway Commons
Gene-to-gene relations here were derived automatically, often by joining two papers through a shared chemical. They need not mean that one gene acts on the other.

AOC1 controls consumption of N(tele)-methylhistamine [PMID 12072962]; histamine [PMID 12072962]; putrescine [PMID 1644166, 8144586, 12072962].
AOC1 has its state changed by ADRA1A [PMID 12072962, 20030735]; ADRA1B [PMID 12072962, 20030735]; ADRA1D [PMID 12072962, 20030735]; ADRA2A [PMID 12072962, 20030735]; ADRA2B [PMID 12072962, 20030735]; ADRA2C [PMID 12072962, 20030735]; AGT [PMID 12072962, 18331727]; AKT1 [PMID 12072962, 16094411]; ATOX1 [PMID 12072962, 32278528]; ATP2B1 [PMID 12072962, 16452157]; ATP2B4 [PMID 12072962, 16452157]; ATP7A [PMID 11350187, 12072962, 14985339, 15467011, 15923132, 21336677 and 5 more]; ATP7B [PMID 12072962, 16549536, 24368744, 24522273, 32278528]; BDKRB1 [PMID 12072962]; BDKRB2 [PMID 12072962, 15363968, 17571167, 18054572]; C5 [PMID 12072962, 19284563, 19346296]; CASR [PMID 12072962, 17041782, 19781536, 21562303]; CAV3 [PMID 12072962, 21294223]; CCL11 [PMID 10984371, 12072962]; CCL13 [PMID 10984371, 12072962]; CCL2 [PMID 10984371, 12072962, 16771778]; CCL5 [PMID 10984371, 12072962]; CCL7 [PMID 10984371, 12072962]; CCR10 [PMID 12055238, 12072962]; CCR4 [PMID 12055238, 12072962].
AOC1 has its state changed by CCR8 [PMID 12055238, 12072962]; CCR9 [PMID 12055238, 12072962]; CD28 [PMID 12072962, 14607919]; CHRM1 [PMID 12072962, 12456425]; CHRNA7 [PMID 12072962, 21051662, 21715663]; CHRNB2 [PMID 12072962, 21715663]; CLDN3 [PMID 12072962, 23053666]; CLDN4 [PMID 12072962, 23053666]; CXCL10 [PMID 12072962, 25833952]; CXCL12 [PMID 10984371, 11872090, 12072962]; CXCL2 [PMID 12072962, 25833952]; CXCL5 [PMID 12072962, 25833952]; CXCL8 [PMID 10984371, 11298490, 12072962, 15748943]; CXCL9 [PMID 12072962, 12517959, 25833952]; CXCR1 [PMID 11298490, 12055238, 12072962]; CXCR2 [PMID 11298490, 12072962, 25833952]; CXCR3 [PMID 12055238, 12072962, 12517959, 25833952]; CXCR4 [PMID 12055238, 12072962]; CXCR5 [PMID 12055238, 12072962]; CYP2E1 [PMID 12072962, 19028543]; CYSLTR1 [PMID 8014876, 9934474, 10391245, 10462554, 10509933, 11093801 and 6 more]; CYSLTR2 [PMID 11093801, 12072962]; EDN1 [PMID 12072962, 19429182]; EGF [PMID 11527950, 12072962]; F2 [PMID 2125206, 12072962, 22244921].
AOC1 has its state changed by F2RL1 [PMID 12072962, 16793902, 17571167]; F2RL3 [PMID 12072962, 16702038]; GPBAR1 [PMID 12072962, 23022524]; HCAR3 [PMID 12072962, 19237584]; HRH1 [PMID 2419744, 11238657, 12072962, 19443731, 32061592]; HRH4 [PMID 11181941, 12072962, 17507084]; IFNG [PMID 12072962, 23747339, 26609140]; IL1B [PMID 12072962, 23747339]; ITPR1 [PMID 12072962, 17241155]; KCNN4 [PMID 12072962, 14985237]; KDR [PMID 12072962]; KNG1 [PMID 10535458, 12072962, 15363968, 18054572]; MTHFR [PMID 12072962, 24583748]; OR1D2 [PMID 12072962, 21454470]; P2RX3 [PMID 12072962, 12694404]; P2RX7 [PMID 12072962]; P2RY1 [PMID 12072962, 12694404]; P2RY2 [PMID 12072962]; P2RY4 [PMID 12072962, 12694404]; PAFAH1B1 [PMID 12072962, 15001556]; PDGFB [PMID 12072962, 19576918]; PKD1 [PMID 12072962, 15001556]; PKD2 [PMID 12072962, 15001556]; PLA2G1B [PMID 12072962, 15528384]; PON2 [PMID 12072962, 16141008].
AOC1 has its state changed by PRKCE [PMID 12072962, 16793902]; PRKD1 [PMID 12072962, 15471852]; PTGDR2 [PMID 12072962, 16256979]; PTGIR [PMID 12072962]; PTH [PMID 12072962, 16094769]; RYR1 [PMID 12072962, 16372898, 18719443, 19191329]; SCO1 [PMID 12072962, 21563821]; SCO2 [PMID 12072962, 21563821, 23345593]; SCT [PMID 1220513, 12072962]; SELENBP1 [PMID 12072962, 23720494]; SLC31A1 [PMID 12072962, 25594011, 32278528]; SLC31A2 [PMID 12072962, 24522273]; SMIM1 [PMID 12072962, 23720494]; SPHK1 [PMID 12072962]; STIM1 [PMID 12072962, 18439569]; TGFA [PMID 9263032, 11527950, 12072962]; TGFB1 [PMID 12072962, 15703175]; TNF [PMID 12072962, 18704935, 23747339, 26609140]; TRPA1 [PMID 12072962, 17314320, 17684094, 19507004]; TRPC1 [PMID 12072962, 24953315]; TRPC6 [PMID 11535132, 12072962, 14551041, 21562303]; TRPM2 [PMID 12072962, 22036725]; TRPM7 [PMID 12072962, 19515901]; TRPV1 [PMID 11606325, 12072962, 16597917, 17332266, 17508023, 19602228]; TRPV2 [PMID 12072962].
AOC1 has its state changed by TRPV4 [PMID 12072962, 18355916]; TRPV5 [PMID 12072962, 23747339]; TRPV6 [PMID 12072962, 17292493, 19996302, 21146870, 30170189]; VEGFA [PMID 12072962, 14551041, 30524369].
AOC1 is affected by 17beta-estradiol [PMID 36828454]; Arsenic [PMID 25304211]; Benzamil; Ca ++; Copper [PMID 12072962]; O-methyleugenol [PMID 32234424]; Phenylamil [PMID 8144586]; aflatoxin B1 [PMID 20106945]; all-trans-retinoic acid [PMID 33167477]; amiloride [PMID 8144586]; aminoguanidine [PMID 8144586, 11445272]; atrazine [PMID 22378314]; benzo[a]pyrene [PMID 21569818, 22228805, 27901495, 32234424]; beta-naphthoflavone [PMID 32858204]; bisphenol A [PMID 31601247]; butanal [PMID 26079696]; cyclosporin A [PMID 20106945]; ethylisopropylamiloride [PMID 8144586]; glycidyl methacrylate [PMID 36641056]; hydralazine [PMID 17183730]; nickel sulfate [PMID 16780908]; paracetamol [PMID 29067470]; pentanal [PMID 26079696]; perfluorononanoic acid [PMID 32588087]; sodium arsenate [PMID 12727804].
AOC1 is affected by sodium arsenite [PMID 12727804, 24570342, 34032870]; theophylline [PMID 18951874]; topaquinone [PMID 12072962]; valproic acid [PMID 17183730].